Organism: Sulfurovum sp. (strain NBC37-1)

Sub-pathway: sulfite from sulfate
Step 1 of 3: Sulfate adenylyltransferase subunit 2, gene cysD (SUN_1722), UniProt A6QB13, EC 2.7.7.4
  sulfate + ATP + H(+) = adenosine 5'-phosphosulfate + diphosphate [RHEA:18133]
  Function: With CysN forms the ATP sulfurylase (ATPS) that catalyzes the adenylation of sulfate producing adenosine 5'-phosphosulfate (APS) and diphosphate, the first enzymatic step in sulfur assimilation pathway. APS synthesis involves the formation of a high-energy phosphoric-sulfuric acid anhydride bond driven by GTP hydrolysis by CysN coupled to ATP hydrolysis by CysD.
  Evidence for the pathway: by sequence model
Step 1 of 3: Sulfate adenylyltransferase subunit 1, gene cysN (SUN_1721), UniProt A6QB12, EC 2.7.7.4
  sulfate + ATP + H(+) = adenosine 5'-phosphosulfate + diphosphate [RHEA:18133]
  Evidence for the pathway: by sequence model

Pathway: hydrogen sulfide biosynthesis (sulfur metabolism) in Sulfurovum sp. (strain NBC37-1).
